Organism: Homo sapiens

Receptors in cell-cell communication lists:
- ITGA5 (Integrin alpha-5): listed by CellTalkDB, ConnectomeDB2025, EMBRACE (via LIANA), HPMR (via LIANA), LIANA consensus, LRdb, NicheNet v1, NicheNet v2, OmniPath ligrecextra, Ramilowski 2015, Raredon 2019, connectomeDB2020, iTALK; plasma membrane ligand; literature supported; stimulation; ADAM; PMID 9914169, 9516430
- ITGB1 (Integrin beta-1): listed by CellTalkDB, Cellinker (via LIANA), ConnectomeDB2025, EMBRACE (via LIANA), LIANA consensus, LRdb, NicheNet v1, NicheNet v2, OmniPath ligrecextra, Ramilowski 2015, Raredon 2019, connectomeDB2020, iTALK; plasma membrane ligand; literature supported; stimulation; ADAM; PMID 9914169, 10944520
- ITGB3 (Integrin beta-3): listed by CellTalkDB, Cellinker (via LIANA), ConnectomeDB2025, EMBRACE (via LIANA), HPMR (via LIANA), LIANA consensus, LRdb, NicheNet v1, NicheNet v2, OmniPath ligrecextra, Ramilowski 2015, connectomeDB2020, iTALK; plasma membrane ligand; literature supported; stimulation; PMID 9516430, 9914169
- ITGA9 (Integrin alpha-9): listed by CellTalkDB, ConnectomeDB2025, EMBRACE (via LIANA), LIANA consensus, LRdb, NicheNet v1, NicheNet v2, OmniPath ligrecextra, Ramilowski 2015, Raredon 2019, connectomeDB2020, iTALK; plasma membrane ligand; inferred from the human pair; literature supported; stimulation; ADAM; PMID 10944520
- ITGAV (Integrin alpha-V): listed by CellTalkDB, Cellinker (via LIANA), ConnectomeDB2025, EMBRACE (via LIANA), LIANA consensus, LRdb, OmniPath ligrecextra, Ramilowski 2015, connectomeDB2020, iTALK; plasma membrane ligand; literature supported; PMID 9914169, 9516430
- CDH1 (Cadherin-1): listed by NicheNet v1; predicted
- H3BM21: listed by OmniPath ligrecextra

Ligand: ADAM15
Protein name: Disintegrin and metalloproteinase domain-containing protein 15